Category: Eukaryotic diacylglycerol kinase
Organism: Homo sapiens
Source: UniProt family, family

Members (10):
DGKA, DGKB, DGKD, DGKE, DGKG, DGKH, DGKI, DGKK, DGKQ, DGKZ